Compound: 5'-Phospho-DNA
KEGG compound C02128
Also called: DNA 5'-phosphate

Properties
  Formula: C10H18O11P2R2(C5H8O5PR)n

Reactions
  ATP + DNA(n) + 5'-Phospho-DNA(m) <=> AMP + Diphosphate + DNA(n+m) (R00381, EC 6.5.1.1, 6.5.1.6)
  NAD+ + DNA(n) + 5'-Phospho-DNA(m) <=> AMP + Nicotinamide D-ribonucleotide + DNA(n+m) (R00382, EC 6.5.1.2, 6.5.1.6)
  ATP + 5'-Dephospho-DNA <=> ADP + 5'-Phospho-DNA (R03840, EC 2.7.1.78)
  ADP + DNA(n) + 5'-Phospho-DNA(m) <=> AMP + Orthophosphate + DNA(n+m) (R10822, EC 6.5.1.7)
  GTP + DNA(n) + 5'-Phospho-DNA(m) <=> GMP + Diphosphate + DNA(n+m) (R10823, EC 6.5.1.7)

Comment
  Generic compound in reaction hierarchy

Cross-references
  PubChem: 5207
